MNXR161184: Phospholipid: diacylglycerol acyltransferase (16:1(9Z)/20:4(5Z,8Z,11Z,14Z)/20:4(5Z,8Z,11Z,14Z))

Reaction: 1,2-Diacyl-sn-glycerol(16:1(9Z)/20:4(5Z,8Z,11Z,14Z)) + Phosphatidylcholine(18:2(9Z,12Z)/20:4(5Z,8Z,11Z,14Z)) = 1-18:2(9Z,12Z)-2-lysophosphatidylcholine + Triacylglycerol (16:1(9Z)/20:4(5Z,8Z,11Z,14Z)/20:4(5Z,8Z,11Z,14Z))
Not balanced or not checked.
Compounds:
- 1,2-Diacyl-sn-glycerol(16:1(9Z)/20:4(5Z,8Z,11Z,14Z)) (MNXM1091528; biggM:12dgr1619Z204n6)
- Phosphatidylcholine(18:2(9Z,12Z)/20:4(5Z,8Z,11Z,14Z)) (MNXM1093788; biggM:pc182n6204n6)
- 1-18:2(9Z,12Z)-2-lysophosphatidylcholine (MNXM1091653; biggM:1agpc182)
- Triacylglycerol (16:1(9Z)/20:4(5Z,8Z,11Z,14Z)/20:4(5Z,8Z,11Z,14Z)) (MNXM1094201; biggM:tag1619Z204n6204n6)

The same reaction in each source database:
- BiGG PLDAGAT_HDE_ARA_ARA_PC_5_c (Phospholipid: diacylglycerol acyltransferase (16:1(9Z)/20:4(5Z,8Z,11Z,14Z)/20:4(5Z,8Z,11Z,14Z))): 1-18:2(9Z,12Z)-2-lysophosphatidylcholine + Triacylglycerol (16:1(9Z)/20:4(5Z,8Z,11Z,14Z)/20:4(5Z,8Z,11Z,14Z)) = Phosphatidylcholine(18:2(9Z,12Z)/20:4(5Z,8Z,11Z,14Z)) + 1,2-Diacyl-sn-glycerol(16:1(9Z)/20:4(5Z,8Z,11Z,14Z))
